Pathway signaling network generated from the top-ranking 100 DM promoters
Epigenome-wide analysis of common warts reveals aberrant promoter methylation. Laith N. AL-Eitan, et al. Int J Med Sci. 2020;17(2):191-206. PMC6990892, F13

Candidate Homo sapiens genes, from OCR of the figure and alias matching: KLK2, ADIPOR2, AKT1, RPS6KA3, FYN, MAPK1, APPL1, PRKACA, CHUK, RPS6KA1, AURKB, FXYD1, LTC4S, CHEK1, EP300, NCOA4
